Ortholog: splicing regulatory glutamine/lysine-rich protein 1
KEGG ortholog K13165
Symbol: SREK1, SFRS12

Functional classification
KEGG Orthology (KO) > Brite Hierarchies > Protein families: genetic information processing > Spliceosome
Spliceosome > Other splicing related proteins > Spliceosome associated proteins (SAPs) > SR proteins

Genes in model organisms
Homo sapiens (human): SREK1
Mus musculus (house mouse): Srek1
Drosophila melanogaster (fruit fly): Srp54
Caenorhabditis elegans (nematode): rsp-7
Rattus norvegicus (rat): Srek1
Danio rerio (zebrafish): srek1

References
Barnard DC et al. Regulation of alternative splicing by SRrp86 through coactivation and repression of specific SR proteins. RNA 8:526-33 (2002) PMID:11991645
